Inhibitor of DNA binding (ID) signaling pathway
Organism: Gallus gallus. WikiPathways WP815.
This pathway was inferred from Homo sapiens pathway WP53(r20789)] with a 71% conversion rate.
Classified as: Inhibitor of DNA binding signaling pathway

Inhibitor of DNA binding (ID) proteins are members of the helix-loop-helix (HLH) family of proteins which lack a DNA binding domain themselves but bind to other family members inhibiting their DNA binding capacity. This family of proteins is comprised of IDs 1, 2, 3 and 4. They can be stimulated by ligands such as the Vascular Endothelial Growth Factor (VEGF), TGF beta and the T cell receptor.

Source: NetPath http://www.netpath.org/pathways?path_id=NetPath_5

NetPath 5; cellmap:5 - Id Signaling Pathway
The Id Signaling Pathway was kindly reviewed by Jonathan Perk and other members of Robert Benezra’s lab. This cancer signaling pathway is available at Cancer Cell Map (http://cancer.cellmap.org) and NetPath (http://www.netpath.org) and is part of a collaborative project between the Computational Biology Center at Memorial Sloan-Kettering Cancer Center (http://cbio.mskcc.org), PandeyLab at Johns Hopkins University (http://pandeylab.igm.jhmi.edu) and Institute of Bioinformatics (http://www.ibioinformatics.org).  If you use this pathway, you must cite the Cancer Cell Map and NetPath websites until the pathway is published.

http://cancer.cellmap.org; http://www.netpath.org

Interactions (the order is not curated; it follows the arrows of the diagram):
1. D -> SMAD1
2. SMAD5 -> SMAD5 (dashed line)
3. SMAD4 -> SMAD4 (dashed line)
4. SMAD1 -> SMAD1 (dashed line)
5. ID2 -> MSC
6. ID2 -> ELK1
7. ID2 -> ID2
8. ID2 -> TCF3
9. ID2 -> MYOG
10. ID2 -> CDK2
11. ID2 -> PAX8
12. ID2 -> PAX2
13. CDK2 -> ID2
14. CDK2 -> ID3
15. CDK2 -> CCNA2
16. CDK2 -> CCNE1
17. ID3 is linked to P
18. ID3 -> CDK2
19. D is linked to IGF1R
20. D -> IRS1
21. IRS1 -> PI3K
22. BMPR2 is linked to D
23. ACVRL1 is linked to D
24. D is linked to TCR
25. D -> LCK
26. LCK -> RAS
27. RAS -> MAPK
28. MAPK -> ERK
29. ATF3 -> SMAD3
30. CTNNB1 -> ID1
31. ID1 -> PSMD4
32. ID1 -> TERT
33. ID1 -> NFKB1
34. ID1 -> RELA
35. ID1 -> ELK1
36. P is linked to ID2
37. P is linked to RB1

Also drawn, without a connecting line: ATF3; SMAD3

Genes and proteins (49): ID1, ID2, ID3, ID4, RB1, RBL2, RBL1, TCF3, MYOD1, CDK2, CCNA2, CCNE1, ELK4, ELK3, PSMD4, HES4, PAX5, PAX2, MYF5, MYF6, MYOG, TCF12, SREBF1, MSC, BMP2, BMPR2, VEGFA, FLT1, KDR, SMAD1, SMAD4, SMAD5, ATF3, SMAD3, TGIF1, ACVRL1, LCK, IGF1R, IGF1, IRS1, CTNNB1, TERT, NFKB1, RELA, BMP6, CD40LG, NGF, EGF, TCF7L2

Diagram labels: CY -> NU; Accession Number: NetPath 5; cellmap:5; Receptor; Ligand; Molecule in the Pathway; Proteins in a complex interaction; Enzyme complex; (Protein-protein interaction); Reaction through unknown mechanisms/molecules; Autophosphorylation; Acetylation; Deacetylation; Glycosylation; Methylation; Demethylation; Palmitoylation; Phosphorylation; Dephosphorylation; Proteolytic cleavage; Sumoylation; Desumoylation; Ubiquitination; Deubiquitination; Activation; Inhibition; Recruitment; Control; Translocation; Cytoplasm; Extracellular; Endosome; Endoplasmic reticulum; Golgi apparatus; Mitochondria; Nucleus; Plasma membrane